Bcl-2 family-regulated pathway and phenotypes in Bcl-2 knockout mice after status epilepticus
Contribution of apoptosis-associated signaling pathways to epileptogenesis: lessons from Bcl-2 family knockouts. David C. Henshall, et al. Front Cell Neurosci. 2013;7:110. PMC3712126, Figure 2

Bcl-2 family-regulated pathway and phenotypes in Bcl-2 knockout mice after status epilepticus. Cartoon depicts the relationship between the activated Bcl-2 family proteins after status epilepticus, the signaling pathways they drive toward cell death, and possible consequences of such cell death on epileptogenesis. Multiple BH3-only proteins are activated by epileptogenic insults which may promote mitochondrial dysfunction via Bax or other mechanisms, a step that can be blocked by anti-apoptotic members of the Bcl-2 family. The cell death controlled by this pathway may promote tissue repair or drive epileptogenesis via disruption of neuronal networks. The phenotype of Bcl-2 family protein knockout mice is indicted in the boxes linked by a stalk. For each, the key shows how deletion of the gene impacts convulsive thresholds (e.g., to kainate), hippocampal injury after status epilepticus or emergent spontaneous seizures. Not represented: The figure does not include other intracellular compartments in which Bcl-2 family proteins are commonly found such as the endoplasmic reticulum. SE, status epilepticus.

Possible Homo sapiens genes, matched automatically to the figure's text: BID, BAX, BMF, BAD
